Glutathione homeostasis leads to Hepatotoxicity
Key event relationship 1378, AOP-Wiki
Upstream event: Glutathione homeostasis
Downstream event: Hepatotoxicity

Part of:
- Perturbation of cholesterol and glutathione homeostasis leading to hepatotoxicity: Integrated multi-OMICS approach for building AOP (AOP 209)